Protocatechuate (cpd00197) in ModelSEED biochemistry

formula C7H5O4, charge -1, mass 153.0; SMILES O=C([O-])c1ccc(O)c(O)c1; InChIKey YQUVCSBJEUQKSH-UHFFFAOYSA-M

Synonyms: 3,4-DHBA; 3,4-Dihydroxybenzoate; 3,4-Dihydroxybenzoic acid; 3,4-dihydrobenzoic acid; 3,4-dihydroxybenzoate; 3,4-dihydroxybenzoic acid; 4,5-dihydroxybenzoate; 4,5-dihydroxybenzoic acid

KEGG C00230; MetaCyc 3-4-DIHYDROXYBENZOATE; ChEBI 36241; BiGG 34dhbz

Formed in:
- NADH + O2 + H+ + 4-Hydroxybenzoate => H2O + NAD + Protocatechuate (rxn00960, EC 1.14.13.33)
- NADPH + O2 + H+ + 4-Hydroxybenzoate => H2O + NADP + Protocatechuate (rxn00962, EC 1.14.13.2, 1.14.13.33)
- 3-Dehydroshikimate => H2O + Protocatechuate (rxn01188, EC 4.2.1.118)
- NADPH + O2 + H+ + 3-Hydroxybenzoate => H2O + NADP + Protocatechuate (rxn01189, EC 1.14.13.23)
- NAD + Terephthalate-1,2-cis-dihydrodiol => NADH + CO2 + Protocatechuate (rxn01194, EC 1.3.1.53)
- H+ + 3,4-Dihydroxyphthalate <=> CO2 + Protocatechuate (rxn01195, EC 4.1.1.69)
- H+ + 4,5-Dihydroxyphthalate <=> CO2 + Protocatechuate (rxn01196, EC 4.1.1.55)
- NADH + O2 + H+ + 4-Sulfobenzoate => NAD + Sulfite + Protocatechuate (rxn01197, EC 1.14.12.8)
- NADH + O2 + H+ + Vanillate => H2O + NAD + Formaldehyde + Protocatechuate (rxn03586, EC 1.14.13.82)
- O2 + 3 H+ + ABEE => NH3 + Protocatechuate (rxn03592, EC 1.14.12.-)
- H+ + Cbl + Vanillate <=> Protocatechuate + Methylcobalamin (rxn07483, EC 1.2.3.-)
- H2O + NAD + Protocatechuatealdehyde <=> NADH + Protocatechuate (rxn12242)
- Protocatechuate [outside] <=> Protocatechuate [inside] (rxn12246)
- H+ [outside] + Protocatechuate [outside] <=> H+ [inside] + Protocatechuate [inside] (rxn12671)
- H2O + NAD + Protocatechualdehyde => NADH + 2 H+ + Protocatechuate (rxn12681, EC 1.2.1.67)
- O2 + H+ + 4-Hydroxybenzoate + NADH-P-OR-NOP <=> H2O + Protocatechuate + NAD-P-OR-NOP (rxn17079, EC 1.14.13.33)
- H2O + O2 + Protocatechualdehyde => H2O2 + H+ + Protocatechuate (rxn19191, EC 1.2.3.9)
- H2O + NAD + Terephthalate-1,2-cis-dihydrodiol => NADH + H+ + Protocatechuate + H2CO3 (rxn19448, EC 1.3.1.53)
- H2O + 2-Protocatechoylphloroglucinolcarboxylate => H+ + Protocatechuate + 2,4,6-trihydroxybenzene carboxylic acid (rxn22974, EC 3.1.1.-)
- NADPH + O2 + 2 H+ + 4-hydroxyisophthalate => H2O + NADP + CO2 + Protocatechuate (rxn42482)
- H2O + Protocatechualdehyde + NAD-P-OR-NOP <=> 2 H+ + Protocatechuate + NADH-P-OR-NOP (rxn43715, EC 1.2.1.67)
- Vanillate + THF-GLU-N <=> Protocatechuate (rxn45294)
- 1-carboxy-3-chloro-3,4-dihydroxycyclohexa-1,5-diene <=> H+ + Cl- + Protocatechuate (rxn45928)
- H+ + Vanillate + a [Co(I) methoxylated-aromatic-compound-specific corrinoid protein] <=> Protocatechuate + a [methyl-Co(III) methoxylated-aromatic-compound-specific corrinoid protein] (rxn57439)
Consumed in:
- H+ + Protocatechuate => CO2 + Catechol (rxn00593, EC 4.1.1.63)
- NADH + O2 + 2 H+ + Protocatechuate => H2O + NAD + CO2 + Hydroxyquinol (rxn01190, EC 1.13.11.-, 1.14.13.64)
- NADPH + O2 + 2 H+ + Protocatechuate => H2O + NADP + CO2 + Hydroxyquinol (rxn01191, EC 1.13.11.-, 1.14.13.64)
- O2 + Protocatechuate => 2 H+ + 3-Carboxy-cis,cis-muconate (rxn01192, EC 1.13.11.3)
- O2 + Protocatechuate => H+ + 4-Carboxy-2-hydroxymuconate semialdehyde (rxn01193, EC 1.13.11.8)
- Protocatechuate => Gallate (rxn01198)
- NH3 + Protocatechuate => H2O + H+ + 4-hydroxylaminobenzoate (rxn20717, EC 4.3.3.-)
- NADH + Cl- + Protocatechuate => NAD + 1-carboxy-3-chloro-3,4-dihydroxycyclohexa-1,5-diene (rxn20898)
- ATP + H+ + Protocatechuate <=> PPi + 3,4-dihydroxybenzoate-adenylate (rxn21033)
- O2 + Protocatechuate => H+ + 2-hydroxy-5-carboxymuconate-6-semialdehyde (rxn21189)
- Protocatechuate + 5-Methyltetrahydrofolate => Tetrahydrofolate + Vanillate (rxn23757)
- Protocatechuate => 3,4,6-trihydroxy-cis-cinnamate (rxn28420)
- 2 NADPH + 2 O2 + 5 H+ + Protocatechuate + 2 HBr => 4 H2O + 2 NADP + CO2 + 3,5-dibromobenzene-1,2-diol (rxn41482, EC 1.14.19.55)
- Protocatechuate + all-trans-Hexaprenyl diphosphate => PPi + 3-Hexaprenyl-4,5-dihydroxybenzoate (rxn43421)
- ATP + Protocatechuate + Holo-Aryl-Carrier-Proteins <=> PPi + AMP + 34-DHB-AsbD-Proteins (rxn44920, EC 6.2.1.ai)
- O2 + Protocatechuate => H+ + (2Z,4Z)-2-hydroxy-5-carboxymuconate-6-semialdehyde (rxn45990)
- NADPH + O2 + 2 H+ + Protocatechuate + HBr => 2 H2O + NADP + 3-bromo-4,5-dihydroxybenzoate (rxn48186)
- UDP-glucose + Protocatechuate <=> UDP + 1-O-(3,4-dihydroxy-benzoyl)-beta-D-glucose (rxn53369)
- ATP + Protocatechuate + holo-[aryl-carrier protein] <=> PPi + AMP + 3,4-dihydroxybenzoyl-[aryl-carrier protein] (rxn55260)